cannabinoid receptor 2
KEGG ortholog K04278
Symbol: CNR2

## Pathways
- Neuroactive ligand-receptor interaction (map04080)

## Functional classification
- KEGG Orthology (KO) > Brite Hierarchies > Protein families: signaling and cellular processes > G protein-coupled receptors
- G protein-coupled receptors > Rhodopsin family > Others > Cannabinoid

## Genes in model organisms
- Homo sapiens (human): CNR2
- Mus musculus (house mouse): Cnr2
- Rattus norvegicus (rat): Cnr2
- Danio rerio (zebrafish): cnr2

## Cross-references
- GO: 0004949
- TC: 9.A.14.2.6

## References
- Munro S et al. Molecular characterization of a peripheral receptor for cannabinoids. Nature 365:61-5 (1993) PMID:7689702
